# C1b-C2a:P1a-*:C5a-C2c; C5a-C2c:*-*:C1b+C6a+O5a-C2a+C6a+O2b; O5a-O2b:*-P1b:C5a-C2c; P1a-P1b:C1b+*-*+O2b:C6a+O1c+O3b-C6a+O1c+O1c
KEGG reaction class RC02780 (atom-type changes at the reaction centre, the different atoms and the matched atoms)

## Substrate-product pairs
1-Carboxyvinyl carboxyphosphonate / Carboxyphosphonopyruvate

## Reactions
1-Carboxyvinyl carboxyphosphonate <=> Carboxyphosphonopyruvate (R08868)
